Tetrachlorodibenzodioxin (part 11 of 41)
Mus musculus, Comparative Toxicogenomics Database, MeSH D013749

- [Tetrachlorodibenzodioxin co-treated with AHR gene mutant form] results in decreased expression of DECR2 mRNA (PMID 19465110)
- [Tetrachlorodibenzodioxin co-treated with AHR gene mutant form] results in decreased expression of DET1 mRNA (PMID 19465110)
- [Tetrachlorodibenzodioxin co-treated with AHR gene mutant form] results in decreased expression of DIS3L mRNA (PMID 19465110)
- [Tetrachlorodibenzodioxin co-treated with AHR gene mutant form] results in decreased expression of DNAJC14 mRNA (PMID 19465110)
- [Tetrachlorodibenzodioxin co-treated with AHR gene mutant form] results in decreased expression of ELAVL2 mRNA (PMID 19465110)
- [Tetrachlorodibenzodioxin co-treated with AHR gene mutant form] results in decreased expression of ELOVL7 mRNA (PMID 19465110)
- [Tetrachlorodibenzodioxin co-treated with AHR gene mutant form] results in decreased expression of EXO1 mRNA (PMID 19465110)
- [Tetrachlorodibenzodioxin co-treated with AHR gene mutant form] results in decreased expression of FBXO9 mRNA (PMID 19465110)
- [Tetrachlorodibenzodioxin co-treated with AHR gene mutant form] results in decreased expression of GALNT1 mRNA (PMID 19465110)
- [Tetrachlorodibenzodioxin co-treated with AHR gene mutant form] results in decreased expression of GALNT7 mRNA (PMID 19465110)
- [Tetrachlorodibenzodioxin co-treated with AHR gene mutant form] results in decreased expression of GPATCH3 mRNA (PMID 19465110)
- [Tetrachlorodibenzodioxin co-treated with AHR gene mutant form] results in decreased expression of IPMK mRNA (PMID 19465110)
- [Tetrachlorodibenzodioxin co-treated with AHR gene mutant form] results in decreased expression of JOSD2 mRNA (PMID 19465110)
- [Tetrachlorodibenzodioxin co-treated with AHR gene mutant form] results in decreased expression of KLF1 mRNA (PMID 19465110)
- [Tetrachlorodibenzodioxin co-treated with AHR gene mutant form] results in decreased expression of MAP4K4 mRNA (PMID 19465110)
- [Tetrachlorodibenzodioxin co-treated with AHR gene mutant form] results in decreased expression of MIEF1 mRNA (PMID 19465110)
- [Tetrachlorodibenzodioxin co-treated with AHR gene mutant form] results in decreased expression of MYEF2 mRNA (PMID 19465110)
- [Tetrachlorodibenzodioxin co-treated with AHR gene mutant form] results in decreased expression of NAA15 mRNA (PMID 19465110)
- [Tetrachlorodibenzodioxin co-treated with AHR gene mutant form] results in decreased expression of NDUFS6 mRNA (PMID 19465110)
- [Tetrachlorodibenzodioxin co-treated with AHR gene mutant form] results in decreased expression of NUCKS1 mRNA (PMID 19465110)
- [Tetrachlorodibenzodioxin co-treated with AHR gene mutant form] results in decreased expression of NUDT15 mRNA (PMID 19465110)
- [Tetrachlorodibenzodioxin co-treated with AHR gene mutant form] results in decreased expression of ORC5 mRNA (PMID 19465110)
- [Tetrachlorodibenzodioxin co-treated with AHR gene mutant form] results in decreased expression of PRIM2 mRNA (PMID 19465110)
- [Tetrachlorodibenzodioxin co-treated with AHR gene mutant form] results in decreased expression of PTRH1 mRNA (PMID 19465110)
- [Tetrachlorodibenzodioxin co-treated with AHR gene mutant form] results in decreased expression of RAB22A mRNA (PMID 19465110)
- [Tetrachlorodibenzodioxin co-treated with AHR gene mutant form] results in decreased expression of RABL2A mRNA (PMID 19465110)
- [Tetrachlorodibenzodioxin co-treated with AHR gene mutant form] results in decreased expression of RAP2B mRNA (PMID 19465110)
- [Tetrachlorodibenzodioxin co-treated with AHR gene mutant form] results in decreased expression of SDCBP mRNA (PMID 19465110)
- [Tetrachlorodibenzodioxin co-treated with AHR gene mutant form] results in decreased expression of SLC25A30 mRNA (PMID 19465110)
- [Tetrachlorodibenzodioxin co-treated with AHR gene mutant form] results in decreased expression of SLCO1A5 mRNA (PMID 19465110)
- [Tetrachlorodibenzodioxin co-treated with AHR gene mutant form] results in decreased expression of SMARCE1 mRNA (PMID 19465110)
- [Tetrachlorodibenzodioxin co-treated with AHR gene mutant form] results in decreased expression of SNW1 mRNA (PMID 19465110)
- [Tetrachlorodibenzodioxin co-treated with AHR gene mutant form] results in decreased expression of STAM2 mRNA (PMID 19465110)
- [Tetrachlorodibenzodioxin co-treated with AHR gene mutant form] results in decreased expression of STAU2 mRNA (PMID 19465110)
- [Tetrachlorodibenzodioxin co-treated with AHR gene mutant form] results in decreased expression of TRMT6 mRNA (PMID 19465110)
- [Tetrachlorodibenzodioxin co-treated with AHR gene mutant form] results in decreased expression of UBE2Z mRNA (PMID 19465110)
- [Tetrachlorodibenzodioxin co-treated with AHR gene mutant form] results in decreased expression of ZFP111 mRNA (PMID 19465110)
- [Tetrachlorodibenzodioxin co-treated with AHR gene mutant form] results in increased expression of ARID2 mRNA (PMID 19465110)
- [Tetrachlorodibenzodioxin co-treated with AHR gene mutant form] results in increased expression of ATP9B mRNA (PMID 19465110)
- [Tetrachlorodibenzodioxin co-treated with AHR gene mutant form] results in increased expression of ATXN10 mRNA (PMID 19465110)
- [Tetrachlorodibenzodioxin co-treated with AHR gene mutant form] results in increased expression of CEP68 mRNA (PMID 19465110)
- [Tetrachlorodibenzodioxin co-treated with AHR gene mutant form] results in increased expression of DTX3 mRNA (PMID 19465110)
- [Tetrachlorodibenzodioxin co-treated with AHR gene mutant form] results in increased expression of HDAC6 mRNA (PMID 19465110)
- [Tetrachlorodibenzodioxin co-treated with AHR gene mutant form] results in increased expression of NNT mRNA (PMID 19465110)
- [Tetrachlorodibenzodioxin co-treated with AHR gene mutant form] results in increased expression of PRR12 mRNA (PMID 19465110)
- [Tetrachlorodibenzodioxin co-treated with AHR gene mutant form] results in increased expression of RAB14 mRNA (PMID 19465110)
- [Tetrachlorodibenzodioxin co-treated with AHR gene mutant form] results in increased expression of TMCO4 mRNA (PMID 19465110)
- [Tetrachlorodibenzodioxin co-treated with AHR gene mutant form] results in increased expression of TMEM161A mRNA (PMID 19465110)
- [Tetrachlorodibenzodioxin co-treated with AHR gene mutant form] results in increased expression of XPNPEP1 mRNA (PMID 19465110)
- [Tetrachlorodibenzodioxin co-treated with AHR protein mutant form] affects the expression of SLC47A1 mRNA (PMID 22496397)
- [Tetrachlorodibenzodioxin co-treated with AHR protein mutant form] results in decreased expression of ALDH1A1 mRNA (PMID 22496397)
- [Tetrachlorodibenzodioxin co-treated with AHR protein mutant form] results in decreased expression of ALDH9A1 mRNA (PMID 22496397)
- [Tetrachlorodibenzodioxin co-treated with AHR protein mutant form] results in decreased expression of UGT1A5 mRNA (PMID 22496397)
- [Tetrachlorodibenzodioxin co-treated with AHR protein mutant form] results in decreased expression of UGT2B36 mRNA (PMID 22496397)
- [Tetrachlorodibenzodioxin co-treated with AHR protein mutant form] results in increased expression of ALDH1B1 mRNA (PMID 22496397)
- [Tetrachlorodibenzodioxin co-treated with AHR protein mutant form] results in increased expression of MGST3 mRNA (PMID 22496397)
- [Tetrachlorodibenzodioxin co-treated with AHR protein mutant form] results in increased expression of SLCO1A4 mRNA (PMID 22496397)
- [Tetrachlorodibenzodioxin co-treated with AHR protein] results in increased abundance of Reactive Oxygen Species (PMID 21534955)
- [Tetrachlorodibenzodioxin co-treated with AHR protein] results in increased activity of CASP3 protein (PMID 21534955)
- [Tetrachlorodibenzodioxin co-treated with AHR protein] results in increased expression of CYP1A2 mRNA (PMID 21534955)
- [Tetrachlorodibenzodioxin co-treated with AHR protein] results in increased expression of CYP1B1 mRNA (PMID 20817071)
- [Tetrachlorodibenzodioxin co-treated with bisphenol A co-treated with 2,4,5,2',4',5'-hexachlorobiphenyl co-treated with Diethylhexyl Phthalate co-treated with Dietary Fats] results in increased expression of AHR mRNA (PMID 23756648)
- [Tetrachlorodibenzodioxin co-treated with EGF protein] inhibits the reaction [[Dexamethasone co-treated with Rosiglitazone co-treated with 1-Methyl-3-isobutylxanthine co-treated with INS1 protein] results in decreased expression of AHR mRNA] (PMID 16054899)
- [Tetrachlorodibenzodioxin co-treated with EGF protein] results in increased expression of AHR mRNA (PMID 16054899)
- [Tetrachlorodibenzodioxin co-treated with lipopolysaccharide, E coli O55-B5] results in increased expression of AHR protein (PMID 29885354)
- Tetrachlorodibenzodioxin inhibits the reaction [AHR protein binds to AIP protein] (PMID 20450880, 9083006)
- Tetrachlorodibenzodioxin inhibits the reaction [AHR protein binds to ATP5F1A protein] (PMID 21616089)
- Tetrachlorodibenzodioxin inhibits the reaction [AHR protein binds to PTEN promoter] (PMID 19654925)
- Tetrachlorodibenzodioxin inhibits the reaction [AHRR gene mutant form results in increased expression of AHR mRNA] (PMID 24806346)
- Tetrachlorodibenzodioxin inhibits the reaction [[Dexamethasone co-treated with Rosiglitazone co-treated with 1-Methyl-3-isobutylxanthine co-treated with INS1 protein] results in decreased expression of AHR mRNA] (PMID 16054899)
- Tetrachlorodibenzodioxin inhibits the reaction [TNF protein results in increased expression of AHR mRNA] (PMID 21979172)
- Tetrachlorodibenzodioxin promotes the reaction [AHR gene SNP results in increased expression of CYP1A1 mRNA] (PMID 20817071)
- Tetrachlorodibenzodioxin promotes the reaction [AHR gene SNP results in increased expression of CYP1B1 mRNA] (PMID 20817071)
- Tetrachlorodibenzodioxin promotes the reaction [AHR protein binds to AHRR gene] (PMID 20819909)
- Tetrachlorodibenzodioxin promotes the reaction [AHR protein binds to AIFM1 promoter] (PMID 19654925)
- Tetrachlorodibenzodioxin promotes the reaction [AHR protein binds to AK2 promoter] (PMID 19654925)
- Tetrachlorodibenzodioxin promotes the reaction [AHR protein binds to AKR1D1 gene] (PMID 28213091)
- Tetrachlorodibenzodioxin promotes the reaction [AHR protein binds to ALDH8A1 gene] (PMID 28213091)
- Tetrachlorodibenzodioxin promotes the reaction [AHR protein binds to ALDOC promoter] (PMID 19654925)
- Tetrachlorodibenzodioxin promotes the reaction [AHR protein binds to ALG12 gene] (PMID 28213091)
- Tetrachlorodibenzodioxin promotes the reaction [AHR protein binds to AMACR gene] (PMID 28213091)
- Tetrachlorodibenzodioxin promotes the reaction [AHR protein binds to AMBN promoter] (PMID 19654925)
- Tetrachlorodibenzodioxin promotes the reaction [AHR protein binds to AMOT promoter] (PMID 19654925)
- Tetrachlorodibenzodioxin promotes the reaction [AHR protein binds to ANAPC11 promoter] (PMID 19654925)
- Tetrachlorodibenzodioxin promotes the reaction [AHR protein binds to ANG gene] (PMID 28213091)
- Tetrachlorodibenzodioxin promotes the reaction [AHR protein binds to ANK3 promoter] (PMID 19654925)
- Tetrachlorodibenzodioxin promotes the reaction [AHR protein binds to ANKRD27 promoter] (PMID 19654925)
- Tetrachlorodibenzodioxin promotes the reaction [AHR protein binds to ANKRD2 promoter] (PMID 19654925)
- Tetrachlorodibenzodioxin promotes the reaction [AHR protein binds to ANO5 promoter] (PMID 19654925)
- Tetrachlorodibenzodioxin promotes the reaction [AHR protein binds to ANTXR2 promoter] (PMID 19654925)
- Tetrachlorodibenzodioxin promotes the reaction [AHR protein binds to AOX3 gene] (PMID 28213091)
- Tetrachlorodibenzodioxin promotes the reaction [AHR protein binds to APBB2 promoter] (PMID 19654925)
- Tetrachlorodibenzodioxin promotes the reaction [AHR protein binds to APEX1 promoter] (PMID 19654925)
- Tetrachlorodibenzodioxin promotes the reaction [AHR protein binds to APOA2 gene] (PMID 28213091)
- Tetrachlorodibenzodioxin promotes the reaction [AHR protein binds to APOA4 gene] (PMID 28213091)
- Tetrachlorodibenzodioxin promotes the reaction [AHR protein binds to APOC2 promoter] (PMID 19654925)
- Tetrachlorodibenzodioxin promotes the reaction [AHR protein binds to APPL2 promoter] (PMID 19654925)
- Tetrachlorodibenzodioxin promotes the reaction [AHR protein binds to AQP8 gene] (PMID 28213091)
- Tetrachlorodibenzodioxin promotes the reaction [AHR protein binds to ARC promoter] (PMID 19654925)
- Tetrachlorodibenzodioxin promotes the reaction [AHR protein binds to ARGLU1 promoter] (PMID 19654925)
- Tetrachlorodibenzodioxin promotes the reaction [AHR protein binds to ARHGAP33 promoter] (PMID 19654925)
- Tetrachlorodibenzodioxin promotes the reaction [AHR protein binds to ARHGEF19 promoter] (PMID 19654925)
- Tetrachlorodibenzodioxin promotes the reaction [AHR protein binds to ARID4B promoter] (PMID 19654925)
- Tetrachlorodibenzodioxin promotes the reaction [AHR protein binds to ARL4C promoter] (PMID 19654925)
- Tetrachlorodibenzodioxin promotes the reaction [AHR protein binds to ARL5B promoter] (PMID 19654925)
- Tetrachlorodibenzodioxin promotes the reaction [AHR protein binds to ARL8B promoter] (PMID 19654925)
- Tetrachlorodibenzodioxin promotes the reaction [AHR protein binds to ARMC6 promoter] (PMID 19654925)
- Tetrachlorodibenzodioxin promotes the reaction [AHR protein binds to ARMCX3 promoter] (PMID 19654925)
- Tetrachlorodibenzodioxin promotes the reaction [AHR protein binds to ARNT protein] (PMID 12139968, 12237327, 15364539)
- Tetrachlorodibenzodioxin promotes the reaction [[AHR protein binds to ARNT protein] which binds to CCL20 promoter] (PMID 26259605)
- Tetrachlorodibenzodioxin promotes the reaction [[AHR protein binds to ARNT protein] which binds to CXCL5 promoter] (PMID 28973351)
- Tetrachlorodibenzodioxin promotes the reaction [[AHR protein binds to ARNT protein] which binds to CYP1A1 enhancer] (PMID 10871357, 11606800)
- Tetrachlorodibenzodioxin promotes the reaction [[AHR protein binds to ARNT protein] which binds to CYP2S1 promoter] (PMID 17277313)
- Tetrachlorodibenzodioxin promotes the reaction [[AHR protein binds to ARNT protein] which binds to FGF21 promoter] (PMID 27226639)
- [Tetrachlorodibenzodioxin promotes the reaction [AHR protein binds to ARNT protein]] which results in increased expression of JUND mRNA (PMID 8917696)
- [Tetrachlorodibenzodioxin promotes the reaction [AHR protein binds to ARNT protein]] which results in increased expression of JUN mRNA (PMID 8917696)
- Tetrachlorodibenzodioxin promotes the reaction [AHR protein binds to ARPP21 promoter] (PMID 19654925)
- Tetrachlorodibenzodioxin promotes the reaction [AHR protein binds to ARRB2 promoter] (PMID 19654925)
- Tetrachlorodibenzodioxin promotes the reaction [AHR protein binds to ARSG gene] (PMID 28213091)
- Tetrachlorodibenzodioxin promotes the reaction [AHR protein binds to ASB2 gene] (PMID 20819909)
- Tetrachlorodibenzodioxin promotes the reaction [AHR protein binds to ASF1A promoter] (PMID 19654925)
- Tetrachlorodibenzodioxin promotes the reaction [AHR protein binds to ASNS gene] (PMID 28213091)
- Tetrachlorodibenzodioxin promotes the reaction [AHR protein binds to ASPA promoter] (PMID 19654925)
- Tetrachlorodibenzodioxin promotes the reaction [AHR protein binds to ATL1 promoter] (PMID 19654925)
- Tetrachlorodibenzodioxin promotes the reaction [AHR protein binds to ATP1B1 gene] (PMID 28213091)
- Tetrachlorodibenzodioxin promotes the reaction [AHR protein binds to ATP5F1C promoter] (PMID 19654925)
- Tetrachlorodibenzodioxin promotes the reaction [AHR protein binds to ATXN1 gene] (PMID 20819909, 21762485)
- Tetrachlorodibenzodioxin promotes the reaction [AHR protein binds to AUH gene] (PMID 20819909)
- Tetrachlorodibenzodioxin promotes the reaction [AHR protein binds to AURKB promoter] (PMID 19654925)
- Tetrachlorodibenzodioxin promotes the reaction [AHR protein binds to B3GALT1 promoter] (PMID 19654925)
- Tetrachlorodibenzodioxin promotes the reaction [AHR protein binds to BACH2 gene] (PMID 20819909, 21762485)
- Tetrachlorodibenzodioxin promotes the reaction [AHR protein binds to BACH2 intron] (PMID 21296099)
- Tetrachlorodibenzodioxin promotes the reaction [AHR protein binds to BACH2 promoter] (PMID 19654925)
- Tetrachlorodibenzodioxin promotes the reaction [AHR protein binds to BANP promoter] (PMID 19654925)
- Tetrachlorodibenzodioxin promotes the reaction [AHR protein binds to BAP1 promoter] (PMID 19654925)
- Tetrachlorodibenzodioxin promotes the reaction [AHR protein binds to BBS7 promoter] (PMID 19654925)
- Tetrachlorodibenzodioxin promotes the reaction [AHR protein binds to BDH2 gene] (PMID 28213091)
- Tetrachlorodibenzodioxin promotes the reaction [AHR protein binds to BDNF promoter] (PMID 19654925)
- Tetrachlorodibenzodioxin promotes the reaction [AHR protein binds to BEND5 promoter] (PMID 19654925)
- Tetrachlorodibenzodioxin promotes the reaction [AHR protein binds to BHLHE22 promoter] (PMID 19654925)
- Tetrachlorodibenzodioxin promotes the reaction [AHR protein binds to BHMT gene] (PMID 28213091)
- Tetrachlorodibenzodioxin promotes the reaction [AHR protein binds to BLK gene] (PMID 20819909)
- Tetrachlorodibenzodioxin promotes the reaction [AHR protein binds to BLVRB promoter] (PMID 19654925)
- Tetrachlorodibenzodioxin promotes the reaction [AHR protein binds to BMAL1 protein] (PMID 21182907)
- Tetrachlorodibenzodioxin promotes the reaction [AHR protein binds to BMF gene] (PMID 20819909)
- Tetrachlorodibenzodioxin promotes the reaction [AHR protein binds to BMP6 gene] (PMID 28213091)
- Tetrachlorodibenzodioxin promotes the reaction [AHR protein binds to BNIP2 promoter] (PMID 19654925)
- Tetrachlorodibenzodioxin promotes the reaction [AHR protein binds to BPIFB5 promoter] (PMID 19654925)
- Tetrachlorodibenzodioxin promotes the reaction [AHR protein binds to BRPF1 promoter] (PMID 19654925)
- Tetrachlorodibenzodioxin promotes the reaction [AHR protein binds to BST1 gene] (PMID 20819909)
- Tetrachlorodibenzodioxin promotes the reaction [AHR protein binds to BTBD9 gene] (PMID 28213091)
- Tetrachlorodibenzodioxin promotes the reaction [AHR protein binds to C1QL1 promoter] (PMID 19654925)
- Tetrachlorodibenzodioxin promotes the reaction [AHR protein binds to C1R promoter] (PMID 19654925)
- Tetrachlorodibenzodioxin promotes the reaction [AHR protein binds to C8B promoter] (PMID 19654925)
- Tetrachlorodibenzodioxin promotes the reaction [AHR protein binds to C8G promoter] (PMID 19654925)
- Tetrachlorodibenzodioxin promotes the reaction [AHR protein binds to CACNA1C promoter] (PMID 19654925)
- Tetrachlorodibenzodioxin promotes the reaction [AHR protein binds to CAPN12 promoter] (PMID 19654925)
- Tetrachlorodibenzodioxin promotes the reaction [AHR protein binds to CAR5B promoter] (PMID 19654925)
- Tetrachlorodibenzodioxin promotes the reaction [AHR protein binds to CARD14 promoter] (PMID 19654925)
- Tetrachlorodibenzodioxin promotes the reaction [AHR protein binds to CASS4 promoter] (PMID 19654925)
- Tetrachlorodibenzodioxin promotes the reaction [AHR protein binds to CAT gene] (PMID 28213091)
- Tetrachlorodibenzodioxin promotes the reaction [AHR protein binds to CBLC promoter] (PMID 19654925)
- Tetrachlorodibenzodioxin promotes the reaction [AHR protein binds to CBR3 gene] (PMID 20819909)
- Tetrachlorodibenzodioxin promotes the reaction [AHR protein binds to CCDC106 promoter] (PMID 19654925)
- Tetrachlorodibenzodioxin promotes the reaction [AHR protein binds to CCDC14 promoter] (PMID 19654925)
- Tetrachlorodibenzodioxin promotes the reaction [AHR protein binds to CCDC71 promoter] (PMID 19654925)
- Tetrachlorodibenzodioxin promotes the reaction [AHR protein binds to CCDC88A promoter] (PMID 19654925)
- Tetrachlorodibenzodioxin promotes the reaction [AHR protein binds to CCL5 gene] (PMID 20819909)
- Tetrachlorodibenzodioxin promotes the reaction [AHR protein binds to CCNB1 gene] (PMID 28213091)
- Tetrachlorodibenzodioxin promotes the reaction [AHR protein binds to CCND1 promoter] (PMID 19654925)
- Tetrachlorodibenzodioxin promotes the reaction [AHR protein binds to CCNE1 promoter] (PMID 19654925)
- Tetrachlorodibenzodioxin promotes the reaction [AHR protein binds to CCNE2 promoter] (PMID 19654925)
- Tetrachlorodibenzodioxin promotes the reaction [AHR protein binds to CCNT1 protein] (PMID 12917420)
- Tetrachlorodibenzodioxin promotes the reaction [AHR protein binds to CCR7 gene] (PMID 20819909)
- Tetrachlorodibenzodioxin promotes the reaction [AHR protein binds to CCT3 promoter] (PMID 19654925)
- Tetrachlorodibenzodioxin promotes the reaction [AHR protein binds to CCT5 promoter] (PMID 19654925)
- Tetrachlorodibenzodioxin promotes the reaction [AHR protein binds to CD151 promoter] (PMID 19654925)
- Tetrachlorodibenzodioxin promotes the reaction [AHR protein binds to CD160 promoter] (PMID 19654925)
- Tetrachlorodibenzodioxin promotes the reaction [AHR protein binds to CD27 promoter] (PMID 19654925)
- Tetrachlorodibenzodioxin promotes the reaction [AHR protein binds to CD36 promoter] (PMID 19654925)
- Tetrachlorodibenzodioxin promotes the reaction [AHR protein binds to CD96 gene] (PMID 20819909)
- Tetrachlorodibenzodioxin promotes the reaction [AHR protein binds to CDC123 promoter] (PMID 19654925)
- Tetrachlorodibenzodioxin promotes the reaction [AHR protein binds to CDH11 promoter] (PMID 19654925)
- Tetrachlorodibenzodioxin promotes the reaction [AHR protein binds to CDH8 promoter] (PMID 19654925)
- Tetrachlorodibenzodioxin promotes the reaction [AHR protein binds to CDK19 gene] (PMID 20819909)
- Tetrachlorodibenzodioxin promotes the reaction [AHR protein binds to CDK2AP2 promoter] (PMID 19654925)
- Tetrachlorodibenzodioxin promotes the reaction [AHR protein binds to CDKL2 promoter] (PMID 19654925)
- Tetrachlorodibenzodioxin promotes the reaction [AHR protein binds to CDKN2D promoter] (PMID 19654925)
- Tetrachlorodibenzodioxin promotes the reaction [AHR protein binds to CDS2 gene] (PMID 28213091)
- Tetrachlorodibenzodioxin promotes the reaction [AHR protein binds to CEBPA gene] (PMID 21762485)
- Tetrachlorodibenzodioxin promotes the reaction [AHR protein binds to CELF4 promoter] (PMID 19654925)
- Tetrachlorodibenzodioxin promotes the reaction [AHR protein binds to CENPC1 promoter] (PMID 19654925)
- Tetrachlorodibenzodioxin promotes the reaction [AHR protein binds to CENPK promoter] (PMID 19654925)
- Tetrachlorodibenzodioxin promotes the reaction [AHR protein binds to CENPT promoter] (PMID 19654925)
- Tetrachlorodibenzodioxin promotes the reaction [AHR protein binds to CEP72 promoter] (PMID 19654925)
- Tetrachlorodibenzodioxin promotes the reaction [AHR protein binds to CEP78 promoter] (PMID 19654925)
- Tetrachlorodibenzodioxin promotes the reaction [AHR protein binds to CEPT1 gene] (PMID 28213091)
- Tetrachlorodibenzodioxin promotes the reaction [AHR protein binds to CH25H promoter] (PMID 19654925)
- Tetrachlorodibenzodioxin promotes the reaction [AHR protein binds to CHAC2 promoter] (PMID 19654925)
- Tetrachlorodibenzodioxin promotes the reaction [AHR protein binds to CHFR promoter] (PMID 19654925)
- Tetrachlorodibenzodioxin promotes the reaction [AHR protein binds to CHKA gene] (PMID 28213091)
- Tetrachlorodibenzodioxin promotes the reaction [AHR protein binds to CHKB gene] (PMID 28213091)
- Tetrachlorodibenzodioxin promotes the reaction [AHR protein binds to CHKB promoter] (PMID 19654925)
- Tetrachlorodibenzodioxin promotes the reaction [AHR protein binds to CHL1 promoter] (PMID 19654925)
- Tetrachlorodibenzodioxin promotes the reaction [AHR protein binds to CHRDL1 promoter] (PMID 19654925)
- Tetrachlorodibenzodioxin promotes the reaction [AHR protein binds to CHRM4 promoter] (PMID 19654925)
- Tetrachlorodibenzodioxin promotes the reaction [AHR protein binds to CHRNA4 promoter] (PMID 19654925)
- Tetrachlorodibenzodioxin promotes the reaction [AHR protein binds to CHRNB1 promoter] (PMID 19654925)
- Tetrachlorodibenzodioxin promotes the reaction [AHR protein binds to CISH gene] (PMID 28213091)
- Tetrachlorodibenzodioxin promotes the reaction [AHR protein binds to CKLF promoter] (PMID 19654925)
- Tetrachlorodibenzodioxin promotes the reaction [AHR protein binds to CLDN19 promoter] (PMID 19654925)
- Tetrachlorodibenzodioxin promotes the reaction [AHR protein binds to CLEC2D promoter] (PMID 19654925)
- Tetrachlorodibenzodioxin promotes the reaction [AHR protein binds to CLEC2I promoter] (PMID 19654925)
- Tetrachlorodibenzodioxin promotes the reaction [AHR protein binds to CLIC6 promoter] (PMID 19654925)
- Tetrachlorodibenzodioxin promotes the reaction [AHR protein binds to CLP1 promoter] (PMID 19654925)
- Tetrachlorodibenzodioxin promotes the reaction [AHR protein binds to CLTC gene] (PMID 28213091)
- Tetrachlorodibenzodioxin promotes the reaction [AHR protein binds to CMAS gene] (PMID 28213091)
- Tetrachlorodibenzodioxin promotes the reaction [AHR protein binds to CMTM7 gene] (PMID 20819909)
- Tetrachlorodibenzodioxin promotes the reaction [AHR protein binds to CNRIP1 promoter] (PMID 19654925)
- Tetrachlorodibenzodioxin promotes the reaction [AHR protein binds to COCH promoter] (PMID 19654925)
- Tetrachlorodibenzodioxin promotes the reaction [AHR protein binds to COL26A1 promoter] (PMID 19654925)
- Tetrachlorodibenzodioxin promotes the reaction [AHR protein binds to COL6A2 promoter] (PMID 19654925)
- Tetrachlorodibenzodioxin promotes the reaction [AHR protein binds to COLGALT2 gene] (PMID 28213091)
- Tetrachlorodibenzodioxin promotes the reaction [AHR protein binds to COMMD5 promoter] (PMID 19654925)
- Tetrachlorodibenzodioxin promotes the reaction [AHR protein binds to COPS4 promoter] (PMID 19654925)
- Tetrachlorodibenzodioxin promotes the reaction [AHR protein binds to COPZ2 promoter] (PMID 19654925)
- Tetrachlorodibenzodioxin promotes the reaction [AHR protein binds to COX10 gene] (PMID 28213091)
- Tetrachlorodibenzodioxin promotes the reaction [AHR protein binds to COX15 gene] (PMID 28213091)
- Tetrachlorodibenzodioxin promotes the reaction [AHR protein binds to COX4I1 promoter] (PMID 19654925)
- Tetrachlorodibenzodioxin promotes the reaction [AHR protein binds to CPB2 promoter] (PMID 19654925)
- Tetrachlorodibenzodioxin promotes the reaction [AHR protein binds to CP gene] (PMID 28213091)
- Tetrachlorodibenzodioxin promotes the reaction [AHR protein binds to CPOX gene] (PMID 28213091)
- Tetrachlorodibenzodioxin promotes the reaction [AHR protein binds to CRACR2B promoter] (PMID 19654925)
- Tetrachlorodibenzodioxin promotes the reaction [AHR protein binds to CRADD gene] (PMID 20819909)
- Tetrachlorodibenzodioxin promotes the reaction [AHR protein binds to CREB5 gene] (PMID 20819909)
- Tetrachlorodibenzodioxin promotes the reaction [AHR protein binds to CREBBP promoter] (PMID 19654925)
- Tetrachlorodibenzodioxin promotes the reaction [AHR protein binds to CRLS1 gene] (PMID 28213091)
- Tetrachlorodibenzodioxin promotes the reaction [AHR protein binds to CRYBA4 promoter] (PMID 19654925)
- Tetrachlorodibenzodioxin promotes the reaction [AHR protein binds to CSF2RA promoter] (PMID 19654925)
- Tetrachlorodibenzodioxin promotes the reaction [AHR protein binds to CSNK2A1 promoter] (PMID 19654925)
- Tetrachlorodibenzodioxin promotes the reaction [AHR protein binds to CTSA promoter] (PMID 19654925)
- Tetrachlorodibenzodioxin promotes the reaction [AHR protein binds to CUX2 promoter] (PMID 19654925)
- Tetrachlorodibenzodioxin promotes the reaction [AHR protein binds to CXADR promoter] (PMID 19654925)
- Tetrachlorodibenzodioxin promotes the reaction [AHR protein binds to CXCL13 promoter] (PMID 19654925)
- Tetrachlorodibenzodioxin promotes the reaction [AHR protein binds to CXCL2 promoter] (PMID 19654925)
- Tetrachlorodibenzodioxin promotes the reaction [AHR protein binds to CXCR4 gene] (PMID 20819909)
- Tetrachlorodibenzodioxin promotes the reaction [AHR protein binds to CYB5B gene] (PMID 28213091)
- Tetrachlorodibenzodioxin promotes the reaction [AHR protein binds to CYB5R3 gene] (PMID 28213091)
- Tetrachlorodibenzodioxin promotes the reaction [AHR protein binds to CYC1 promoter] (PMID 19654925)
- Tetrachlorodibenzodioxin promotes the reaction [AHR protein binds to CYP17A1 gene] (PMID 28213091)
- Tetrachlorodibenzodioxin promotes the reaction [AHR protein binds to CYP1A1 5' UTR] (PMID 12917420)
- Tetrachlorodibenzodioxin promotes the reaction [AHR protein binds to CYP1A1 enhancer] (PMID 10378784, 1313025, 17654248)
- [Tetrachlorodibenzodioxin promotes the reaction [AHR protein binds to CYP1A1 enhancer]] which results in increased expression of CYP1A1 mRNA (PMID 10378784, 21216307)
- Tetrachlorodibenzodioxin promotes the reaction [AHR protein binds to CYP1A1 gene] (PMID 20819909, 21296099, 21762485)
- Tetrachlorodibenzodioxin promotes the reaction [AHR protein binds to CYP1A1 promoter] (PMID 12859983, 1314949, 15535986)
- [Tetrachlorodibenzodioxin promotes the reaction [AHR protein binds to CYP1A1 promoter]] which results in increased expression of CYP1A1 mRNA (PMID 12859983)
- Tetrachlorodibenzodioxin promotes the reaction [AHR protein binds to CYP1A2 gene] (PMID 28213091)
- Tetrachlorodibenzodioxin promotes the reaction [AHR protein binds to CYP1A2 promoter] (PMID 21889950)
- Tetrachlorodibenzodioxin promotes the reaction [AHR protein binds to CYP1B1 enhancer] (PMID 20116417, 9478971)
- Tetrachlorodibenzodioxin promotes the reaction [AHR protein binds to CYP1B1 gene] (PMID 20819909, 21762485, 28213091)
- Tetrachlorodibenzodioxin promotes the reaction [AHR protein binds to CYP1B1 promoter] (PMID 19282623, 19654925, 21889950)
- Tetrachlorodibenzodioxin promotes the reaction [AHR protein binds to CYP20A1 gene] (PMID 28213091)
- Tetrachlorodibenzodioxin promotes the reaction [AHR protein binds to CYP21A1 gene] (PMID 28213091)
